L-tryptophan degradation IV (via indole-3-lactate) (MetaCyc pathway; reactions matched in BKMS-react)

- aromatic 2-oxoacid reductase (EC 1.1.1.110): (R)-(indol-3-yl)lactate + NAD+ = (indol-3-yl)pyruvate + NADH + H+
   note: natural substrates
   ids: MetaCyc INDOLELACTATE-DEHYDROGENASE-RXN; BRENDA BR29176
- aspartate transaminase (EC 2.6.1.1) [Homo sapiens GOT1L1, GOT1, GOT2; Mus musculus Got1l1, Got1, Got2; Saccharomyces cerevisiae S288C AAT2, AAT1; Escherichia coli K-12 aspC; Arabidopsis thaliana ASP1, ASP2, ASP3, ASP4, ASP5, PAT; Bacillus subtilis subsp. subtilis str. 168 aspB, yhdR]; diiodotyrosine transaminase (EC 2.6.1.24); thyroid-hormone transaminase (EC 2.6.1.26); tryptophan transaminase (EC 2.6.1.27) [Arabidopsis thaliana ISS1, TAA1, TAR1, TAR2]; tryptophan-phenylpyruvate transaminase (EC 2.6.1.28); 2-aminoadipate transaminase (EC 2.6.1.39) [Homo sapiens AADAT; Mus musculus Aadat; Saccharomyces cerevisiae S288C ARO8]; branched-chain-amino-acid transaminase (EC 2.6.1.42) [Homo sapiens BCAT1, BCAT2; Mus musculus Bcat1, Bcat2; Saccharomyces cerevisiae S288C BAT1, BAT2; Escherichia coli K-12 ilvE; Arabidopsis thaliana BCAT1, BCAT2, BCAT3, BCAT5, BCAT6; Bacillus subtilis subsp. subtilis str. 168 ilvE, ilvK]; tyrosine transaminase (EC 2.6.1.5) [Homo sapiens TAT; Mus musculus Tat; Arabidopsis thaliana ISS1, TAT]; aromatic-amino-acid transaminase (EC 2.6.1.57) [Saccharomyces cerevisiae S288C ARO8, ARO9; Escherichia coli K-12 tyrB]; kynurenine-oxoglutarate transaminase (EC 2.6.1.7) [Homo sapiens AADAT, GOT2, KYAT1, KYAT3; Mus musculus Aadat, Got2, Kyat1, Kyat3; Saccharomyces cerevisiae S288C ARO9, BNA3]; histidinol-phosphate transaminase (EC 2.6.1.9) [Saccharomyces cerevisiae S288C HIS5; Escherichia coli K-12 hisC; Arabidopsis thaliana HISN6A, HISN6B; Bacillus subtilis subsp. subtilis str. 168 hisC]: L-tryptophan + 2-oxoglutarate = (indol-3-yl)pyruvate + L-glutamate
   note: natural substrates
   ids: KEGG R00684; MetaCyc TRYPTOPHAN-AMINOTRANSFERASE-RXN; SABIO-RK 1064; BRENDA BR47678
Gene names in square brackets are Swiss-Prot proteins with that EC number.